Estrone
Homo sapiens, Comparative Toxicogenomics Database, MeSH D004970

Estrone results in increased expression of mRNA:
- ABHD2, AREG, CA12, CXCL12, FHL2, FOXC1, JAK2, MICAL2, MYB, MYBL1, NMRK1, OLFM1, PGR, PRSS23, RAPGEFL1, RBBP8, RCL1, RET, SGK1, SGK3, SIAH2, SLC7A5, SMOX, SVIL, TFAP2C (PMID 26865669)
- EGR3, PDZK1, S100P, SLC7A11, WARS1 (PMID 15159206)
- NCOA3, XIAP (PMID 21767602)
- ABCB1 (PMID 15290871)
- ABCG2 (PMID 16849015)
- ESR1 (PMID 29783106)
- TFF1 (PMID 22562034)

Estrone results in decreased expression of mRNA:
- ALAD, CCNG2, EFNA1, EPHA4, ID3, KYNU, PIK3R3, RHBDF1, TFPI (PMID 26865669)
- ARHGDIA, ENO2, SELENBP1, SLC12A2 (PMID 15159206)
- PDGFA (PMID 10731640)

Estrone results in increased activity of protein:
- CASP3, CASP7 (PMID 22700542)
- ESR1 (PMID 11331656)
- NR1I3 (PMID 28927721)

Estrone results in increased expression of protein:
- NCOA3, XIAP (PMID 21767602)
- ABCB1 (PMID 15290871)

Estrone results in increased phosphorylation of protein:
- AKT1, MAPK1, MAPK3 (PMID 21767602)

Estrone binds to protein:
- ESR1 (PMID 11162928)
- ESR2 (PMID 11518614)
- SHBG (PMID 25349334)

Estrone affects the sulfation of protein:
- SULT1A3, SULT1E1 (PMID 11358677)

Estrone results in decreased expression of protein:
- ABCB1 (PMID 16925584)

Estrone results in decreased expression of mRNA alternative form:
- PGR (PMID 15806153)

Estrone results in decreased expression of protein alternative form:
- PGR (PMID 15806153)

Estrone results in decreased activity of protein:
- SULT1E1 (PMID 16914110)

Interactions in context:
- ABCB1 protein results in increased export of Estrone (PMID 15290871)
- Elacridar inhibits the reaction [ABCB1 protein results in increased export of Estrone] (PMID 15290871)
- AKR1C3 protein results in increased metabolism of Estrone (PMID 19010312)
- [AKR1C3 protein results in increased metabolism of Estrone] which results in increased chemical synthesis of Estradiol (PMID 19010312)
- AKR1C3 protein results in increased reduction of Estrone (PMID 20036328)
- [AKR1C3 protein results in increased reduction of Estrone] which results in increased chemical synthesis of Estradiol (PMID 20036328)
- Wortmannin inhibits the reaction [Estrone results in increased phosphorylation of AKT1 protein] (PMID 21767602)
- ALPP protein results in increased chemical synthesis of Estrone (PMID 1495895)
- Estrone binds to and results in increased activity of AR protein (PMID 12676605)
- Estrone inhibits the reaction [[6-fluorotestosterone co-treated with Norgestrel] binds to and results in increased activity of AR protein] (PMID 33049310)
- Palmitic Acid promotes the reaction [Estrone results in increased activity of CASP3 protein] (PMID 22700542)
- Palmitic Acid promotes the reaction [Estrone results in increased activity of CASP7 protein] (PMID 22700542)
- COMT protein results in increased methylation of Estrone metabolite (PMID 22285433)
- CYP17A1 protein affects the abundance of Estrone (PMID 21427057)
- CYP19A1 protein affects the chemical synthesis of Estrone (PMID 16030167)
- CYP19A1 protein results in increased chemical synthesis of Estrone (PMID 16054388)
- Estrone analog binds to and results in decreased activity of CYP19A1 protein (PMID 16039845)
- [Fluconazole results in decreased activity of CYP19A1 protein] which results in decreased chemical synthesis of Estrone (PMID 31330226)
- [formestane results in decreased activity of CYP19A1 protein] which results in decreased abundance of Estrone (PMID 38403145)
- [Ketoconazole results in increased activity of CYP19A1 protein] which results in increased chemical synthesis of Estrone (PMID 31330226)
- TNF protein promotes the reaction [CYP19A1 protein affects the chemical synthesis of Estrone] (PMID 16030167)
- CYP1A1 protein binds to Estrone (PMID 27966929)
- CYP1A1 protein polymorphism results in increased hydroxylation of Estrone (PMID 15805301)
- CYP1A2 protein binds to Estrone (PMID 27966929)
- CYP1A2 protein promotes the reaction [Estrone binds to Deoxyguanosine] (PMID 21907773)
- CYP1B1 protein binds to Estrone (PMID 27966929)
- CYP1B1 protein polymorphism affects the hydroxylation of Estrone (PMID 16207128)
- CYP1B1 protein results in increased hydroxylation of Estrone (PMID 15763594)
- Estrone binds to and results in decreased activity of CYP1B1 protein (PMID 19563207)
- CYP3A4 protein binds to Estrone (PMID 27966929)
- CYP3A4 protein promotes the reaction [Estrone binds to Deoxyguanosine] (PMID 21907773)
- Estrone inhibits the reaction [CYP3A4 protein results in increased oxidation of 7-benzyloxy-4-trifluoromethylcoumarin] (PMID 19299527)
- CYP3A7 promoter polymorphism affects the abundance of Estrone (PMID 15985487)
- CYP3A7 protein results in increased hydroxylation of Estrone (PMID 15985487)
- DHRS11 protein results in increased reduction of Estrone (PMID 30926317)
- DHRS3 protein results in increased metabolism of Estrone (PMID 25451588)
- DHRS7 protein results in increased reduction of Estrone (PMID 24246760)
- Estrone binds to and results in increased activity of ESR1 protein (PMID 12676605, 25012808, 26865669)
- Estrone inhibits the reaction [16 alpha-iodoestradiol binds to ESR1 protein] (PMID 9048584)
- Estrone inhibits the reaction [ESR1 results in increased susceptibility to Cisplatin] (PMID 21767602)
- Estrone inhibits the reaction [Estradiol binds to ESR1 protein] (PMID 12127041)
- Estrone promotes the reaction [ESR1 protein alternative form binds to ESR1 protein alternative form] (PMID 19233257)
- Estrone promotes the reaction [ESR1 protein binds to ESR1 protein] (PMID 18026938)
- Estrone promotes the reaction [ESR1 protein modified form binds to NCOA1 protein modified form] (PMID 23383871)
- Estrone promotes the reaction [ESR1 protein modified form binds to NRIP1 protein modified form] (PMID 23383871)
- Fulvestrant inhibits the reaction [Estrone results in increased activity of ESR1 protein] (PMID 22562034)
- Estrone binds to and results in increased activity of ESR2 protein (PMID 33049310)
- coumarin analog inhibits the reaction [[HSD17B1 protein co-treated with NADP] results in increased reduction of Estrone] (PMID 21232530)
- HSD17B1 protein affects the metabolism of Estrone (PMID 16054388)
- [HSD17B1 protein co-treated with NADP] results in increased reduction of Estrone (PMID 21232530)
- HSD17B1 protein results in increased chemical synthesis of Estrone (PMID 16054388)
- HSD17B12 protein results in increased metabolism of Estrone (PMID 16166196)
- HSD17B2 protein affects the metabolism of Estrone (PMID 16054388)
- HSD17B2 protein results in increased chemical synthesis of Estrone (PMID 16054388)
- HSD17B4 protein affects the metabolism of Estrone (PMID 16054388)
- HSD17B4 protein results in increased chemical synthesis of Estrone (PMID 16054388)
- HSD17B7 protein affects the metabolism of Estrone (PMID 16054388)
- HSD17B7 protein results in increased chemical synthesis of Estrone (PMID 16054388)
- IGF2 protein results in increased chemical synthesis of Estrone (PMID 24055520)
- 2-(2-amino-3-methoxyphenyl)-4H-1-benzopyran-4-one inhibits the reaction [Estrone results in increased phosphorylation of MAPK1 protein] (PMID 21767602)
- 2-(2-amino-3-methoxyphenyl)-4H-1-benzopyran-4-one inhibits the reaction [Estrone results in increased phosphorylation of MAPK3 protein] (PMID 21767602)
- Estrone binds to and results in increased activity of NR1I2 protein (PMID 33049310)
- Fulvestrant inhibits the reaction [Estrone results in decreased expression of PGR protein alternative form] (PMID 15806153)
- Estrone inhibits the reaction [SLC22A2 protein results in increased uptake of 4-(4-dimethylaminostyryl)-1-methylpyridinium] (PMID 21599003)
- STS protein results in increased chemical synthesis of Estrone (PMID 16054388)
- SULT1A1 protein results in increased metabolism of Estrone (PMID 10623578)
- [Estrone co-treated with SULT1A3 protein] results in decreased sulfation of Ethinyl Estradiol (PMID 15483196)
- SULT1A3 protein results in increased metabolism of Estrone (PMID 10623578)
- [Estrone co-treated with SULT1E1 protein] results in decreased sulfation of Ethinyl Estradiol (PMID 15483196)
- SULT1E1 protein results in increased sulfation of Estrone (PMID 8185618)
- SULT2A1 protein results in increased metabolism of Estrone (PMID 10623578)
- SULT4A1 protein results in increased metabolism of Estrone (PMID 12039030)
- Fulvestrant inhibits the reaction [Estrone results in increased expression of TFF1 mRNA] (PMID 22562034)
- Estrone binds to and results in increased activity of THRB protein (PMID 33049310)
- UGT1A1 protein results in increased glucuronidation of Estrone (PMID 15117964, 15472229)
- UGT1A1 protein results in increased glucuronidation of Estrone analog (PMID 15472229)
- UGT1A10 protein results in increased glucuronidation of Estrone (PMID 15117964, 15472229)
- UGT1A10 protein results in increased glucuronidation of Estrone analog (PMID 15472229)
- UGT1A3 protein results in increased glucuronidation of Estrone (PMID 15117964, 15472229)
- UGT1A3 protein results in increased glucuronidation of Estrone analog (PMID 15472229)
- UGT1A7 protein results in increased glucuronidation of Estrone (PMID 15117964)
- UGT1A8 protein results in increased glucuronidation of Estrone (PMID 15117964, 15472229)
- UGT1A8 protein results in increased glucuronidation of Estrone analog (PMID 15472229)
- UGT1A9 protein results in increased glucuronidation of Estrone (PMID 15472229)
- UGT1A9 protein results in increased glucuronidation of Estrone analog (PMID 15472229)
- UGT2B7 protein results in increased glucuronidation of Estrone (PMID 15472229)
- UGT2B7 protein results in increased glucuronidation of Estrone analog (PMID 15472229)

Effects on cell and tissue processes:
- Estrone results in increased cell population proliferation, in MCF-7 Cells (PMID 24213142)
- Fulvestrant inhibits the reaction [Estrone results in increased cell population proliferation], in MCF-7 Cells (PMID 24213142)
- irosustat inhibits the reaction [Tetradecanoylphorbol Acetate promotes the reaction [[Estrogens, Conjugated (USP) results in increased abundance of Estrone] which results in increased estradiol secretion]], in Hep G2 Cells (PMID 31217279)
- Tetradecanoylphorbol Acetate promotes the reaction [[Estrogens, Conjugated (USP) results in increased abundance of Estrone] which results in increased estradiol secretion], in Hep G2 Cells (PMID 31217279)
- [Fingolimod Hydrochloride affects estrogen biosynthetic process] which results in decreased secretion of Estrone, in Prostate, Cell Line, Tumor (PMID 29654831)
- [Estrogens, Conjugated (USP) results in increased abundance of Estrone] which results in increased estrone secretion, in Hep G2 Cells (PMID 31217279)
- [Estrogens, Conjugated (USP) results in increased abundance of Estrone] which results in increased estrone secretion, in Hepatocytes, Cells, Cultured (PMID 31217279)
- irosustat inhibits the reaction [Lipopolysaccharides promotes the reaction [[Estrogens, Conjugated (USP) results in increased abundance of Estrone] which results in increased estrone secretion]], in Hepatocytes, Cells, Cultured (PMID 31217279)
- irosustat inhibits the reaction [Tetradecanoylphorbol Acetate promotes the reaction [[Estrogens, Conjugated (USP) results in increased abundance of Estrone] which results in increased estrone secretion]], in Hep G2 Cells (PMID 31217279)
- Lipopolysaccharides promotes the reaction [[Estrogens, Conjugated (USP) results in increased abundance of Estrone] which results in increased estrone secretion], in Hepatocytes, Cells, Cultured (PMID 31217279)
- Tetradecanoylphorbol Acetate promotes the reaction [[Estrogens, Conjugated (USP) results in increased abundance of Estrone] which results in increased estrone secretion], in Hep G2 Cells (PMID 31217279)
- Estrone results in decreased lipoprotein oxidation, in Plasma (PMID 11723413)
- [Clotrimazole results in increased negative regulation of steroid hormone biosynthetic process] which results in decreased abundance of Estrone, in Adrenal Cortex, Cell Line, Tumor (PMID 31330226)
- [Tramadol results in increased negative regulation of steroid hormone biosynthetic process] which results in decreased abundance of Estrone, in Adrenal Cortex, Cell Line, Tumor (PMID 29100959)
- [Venlafaxine Hydrochloride results in increased negative regulation of steroid hormone biosynthetic process] which results in decreased abundance of Estrone, in Adrenal Cortex, Cell Line, Tumor (PMID 29100959)
- [Estradiol co-treated with Estrone co-treated with Estradiol co-treated with 4-tert-octylphenol co-treated with 4-nonylphenol] results in increased positive regulation of cell population proliferation, in MCF-7 Cells (PMID 29783106)
- [Estradiol co-treated with Estrone co-treated with Ethinyl Estradiol co-treated with Estriol co-treated with Diethylstilbestrol co-treated with Estradiol co-treated with 4-tert-octylphenol co-treated with 4-nonylphenol co-treated with bisphenol A] results in increased positive regulation of cell population proliferation, in MCF-7 Cells (PMID 29783106)
- [Estradiol co-treated with Estrone co-treated with Ethinyl Estradiol co-treated with Estriol co-treated with Diethylstilbestrol] results in increased positive regulation of cell population proliferation, in MCF-7 Cells (PMID 29783106)
- [Estrone co-treated with Diethylstilbestrol co-treated with Estradiol co-treated with bisphenol A] results in increased positive regulation of cell population proliferation, in MCF-7 Cells (PMID 29783106)
- [Estrone co-treated with Estriol co-treated with 4-nonylphenol co-treated with bisphenol A] results in increased positive regulation of cell population proliferation, in MCF-7 Cells (PMID 29783106)
- [Estrone co-treated with Ethinyl Estradiol co-treated with 4-tert-octylphenol] results in increased positive regulation of cell population proliferation, in MCF-7 Cells (PMID 29783106)
- Estrone results in increased positive regulation of cell population proliferation, in MCF-7 Cells (PMID 29783106)
- Estrone affects regulation of intracellular estrogen receptor signaling pathway, in MCF-7 Cells (PMID 26865669)
- [Fluconazole affects regulation of steroid hormone biosynthetic process] which results in decreased abundance of Estrone, in Adrenal Cortex, Cell Line, Tumor (PMID 31330226)
- [Ketoconazole affects regulation of steroid hormone biosynthetic process] which results in decreased abundance of Estrone, in Adrenal Cortex, Cell Line, Tumor (PMID 31330226)
- [Miconazole affects regulation of steroid hormone biosynthetic process] which results in decreased abundance of Estrone, in Adrenal Cortex, Cell Line, Tumor (PMID 31330226)
- [Promethazine affects steroid biosynthetic process] which results in decreased chemical synthesis of Estrone, in Adrenal Cortex, Cell Line, Tumor (PMID 29409762)
